Possible Homo sapiens genes, matched automatically to the figure's text: TIGAR, ACLY, FASN, TSC2, ATM

Caption: Apoptosis affects cell signaling pathways that control lipid synthesis and energy metabolism. The enzymes involved in de novo lipid synthesis are depicted as well as the signaling pathways that regulate them. Lipids are synthesized from citrate, which is transported into the cytosol following synthesis in the mitochondria by condensation of acetyl-CoA with oxaloacetate. Glucose is the principal origin of citrate carbon, although other metabolites can also be used as carbon donors. Lipid synthesis also requires NADPH, which originates from the pentose phosphate pathway and from the reaction catalyzed by malic enzyme. Pictures of the mitochondrion and cell membrane were obtained from Servier Medical Art (www.servier.com). ACC1, acetyl-CoA carboxylase; ACLY, ATP-citrate lyase; ACS, acyl-CoA synthetase; AMPK, AMP-activated kinase; ATM, ataxia-telangiectasia mutated; CPT-1, carnitine palmitoyltransferase 1; DAG, diacylglycerides; DAGAT, diacylglycerol acyltransferase; DHAP, dihydroxyacetone phosphate; FASN, fatty acid synthase; FATP, fatty acid transport protein; FFA, free fatty acids; G3P, glyceraldehyde 3-phosphate; G6P, glucose 6-phosphate; Glut, glucose transporter; HK, hexokinase; LDH, lactate dehydrogenase; PDH, pyruvate dehydrogenase; PK, pyruvate kinase; SREBP-1, sterol-receptor element binding protein; TAG, triacylglycerides; TIGAR, Tp53-induced glycolysis and apoptosis regulator; TSC2, tuberous sclerosis complex 2
Paper: Apoptosis-induced mitochondrial dysfunction causes cytoplasmic lipid droplet formation. J Boren, et al. Cell Death Differ. 2012 Sep;19(9):1561-1570. PMC3422477, F1
Pathway figure: Apoptosis affects cell signaling pathways that control lipid synthesis and energy metabolism
